Etodolac
Rattus norvegicus, Comparative Toxicogenomics Database, MeSH D017308

Etodolac results in decreased activity of protein:
- Ptgs2 (PMID 16979129)

Interactions in context:
- Etodolac inhibits the reaction [Azoxymethane results in decreased expression of APC mRNA] (PMID 11076880)
